PGLYRP4: pathway-derived functional interactions
Reactome functional interaction network. Organism: Homo sapiens.

PGLYRP4 is functionally linked, without direction, to [same complex] PGLYRP3.